PCDH11X (Homo sapiens): relations recorded in Comparative Toxicogenomics Database
This database curates links between chemicals and genes. Its gene-to-gene pairs are inferred by rule, often only because both genes are linked to the same chemical, so the cited papers may not show a direct effect.

PCDH11X is affected by (+)-catechin [PMID 24763279]; 2-palmitoylglycerol [PMID 37199045]; N,N-diethyl-m-toluamide [PMID 27091632]; N-methyl-4-phenylpyridinium [PMID 24810058]; aflatoxin B1 [PMID 27153756]; benzo[a]pyrene [PMID 27901495]; butanal [PMID 26079696]; dioxygen [PMID 24236059]; sodium arsenite [PMID 33939924]; triclosan [PMID 30510588]; valproic acid [PMID 29154799].
PCDH11X is in a complex with CAPRIN1.